LPS lipid A biosynthesis in Nostoc punctiforme (strain ATCC 29133 / PCC 73102)

Class: Bacterial outer membrane biogenesis

Member: Bifunctional protein GlmU, gene glmU (Npun_F0907), UniProt B2IU73, EC 2.7.7.23, 2.3.1.157
  alpha-D-glucosamine 1-phosphate + acetyl-CoA = N-acetyl-alpha-D-glucosamine 1-phosphate + CoA + H(+) [RHEA:13725]
  N-acetyl-alpha-D-glucosamine 1-phosphate + UTP + H(+) = UDP-N-acetyl-alpha-D-glucosamine + diphosphate [RHEA:13509]
  Cofactors: Mg(2+)
  Location: Cytoplasm
  Function: Catalyzes the last two sequential reactions in the de novo biosynthetic pathway for UDP-N-acetylglucosamine (UDP-GlcNAc). The C-terminal domain catalyzes the transfer of acetyl group from acetyl coenzyme A to glucosamine-1-phosphate (GlcN-1-P) to produce N-acetylglucosamine-1-phosphate (GlcNAc-1-P), which is converted into UDP-GlcNAc by the transfer of uridine 5-monophosphate (from uridine 5-triphosphate), a reaction catalyzed by the N-terminal domain.
  Evidence for the pathway: by sequence model
Member: UDP-3-O-acylglucosamine N-acyltransferase, gene lpxD (Npun_F4432), UniProt B2IUM5, EC 2.3.1.191
  a UDP-3-O-[(3R)-3-hydroxyacyl]-alpha-D-glucosamine + a (3R)-hydroxyacyl-[ACP] = a UDP-2-N,3-O-bis[(3R)-3-hydroxyacyl]-alpha-D-glucosamine + holo-[ACP] + H(+) [RHEA:53836]
  Evidence for the pathway: by sequence model
